MNXR95065: 5-dehydro-D-gluconate reductase

Reaction: H(+) (MNXM1) + NADPH (MNXM738702) + 5-dehydro-D-gluconate (MNXM963) = D-gluconate (MNXM341) + NADP(+) (MNXM5)
Mass and charge balanced.
Compounds:
- H(+) (MNXM1; mnx:PROTON), H, charge 1, SMILES [H+]
- NADPH (MNXM738702; chebi:57783), C21H26N7O17P3, charge -4, SMILES NC(=O)C1=CN([C@@H]2O[C@H](COP(=O)([O-])OP(=O)([O-])OC[C@H]3O[C@@H](N4C=NC5=C4N=CN=C5N)[C@H](OP(=O)([O-])[O-])[C@@H]3O)[C@@H](O)[C@H]2O)C=CC1
- 5-dehydro-D-gluconate (MNXM963; chebi:58143), C6H9O7, charge -1, SMILES O=C(CO)[C@@H](O)[C@H](O)[C@@H](O)C(=O)[O-]
- D-gluconate (MNXM341; chebi:18391), C6H11O7, charge -1, SMILES O=C([O-])[C@H](O)[C@@H](O)[C@H](O)[C@H](O)CO
- NADP(+) (MNXM5; chebi:58349), C21H25N7O17P3, charge -3, SMILES NC(=O)C1=CC=C[N+]([C@@H]2O[C@H](COP(=O)([O-])OP(=O)([O-])OC[C@H]3O[C@@H](N4C=NC5=C4N=CN=C5N)[C@H](OP(=O)([O-])[O-])[C@@H]3O)[C@@H](O)[C@H]2O)=C1
EC numbers: 1.1.1; 1.1.1.69 (gluconate 5-dehydrogenase)

The same reaction in each source database:
- BiGG 5DGLCNR (5-dehydro-D-gluconate reductase): D-Gluconate + Nicotinamide adenine dinucleotide phosphate = 5-Dehydro-D-gluconate + H+ + Nicotinamide adenine dinucleotide phosphate - reduced
- KEGG R01740 (D-gluconate:NADP+ 5-oxidoreductase): D-Gluconic acid + NADP+ <=> 5-Dehydro-D-gluconate + NADPH + H+
- MetaCyc RXN-14367: D-gluconate + NADP+ <= 5-dehydro-D-gluconate + NADPH + H+
- Rhea 23936: D-gluconate + NADP(+) = 5-dehydro-D-gluconate + NADPH + H(+)
- ModelSEED rxn01278 (D-Gluconate:NADP+ 5-oxidoreductase; 5-dehydro-D-gluconate reductase; 5-keto-D-gluconate 5-reductase; 5-keto-D-gluconate reductase; 5-ketogluconate 5-reductase; 5-ketogluconate reductase; D-gluconate:NAD(P)+ 5-oxidoreductase; R01740; gluconate 5-dehydrogenase): NADP + GLCN = NADPH + H+ + 5-Dehydrogluconate
- VMH 5DGLCNR: Nicotinamide adenine dinucleotide phosphate - reduced + h + 5-Dehydro-D-gluconate => Nicotinamide adenine dinucleotide phosphate + D-gluconate
